# Cysteine desulfurase, mitochondrial (gene NFS1, UniProt Q9Y697, HMDBP02513, locus 20q11.22)

Organism: Homo sapiens
EC: 2.8.1.7
Location: Nucleus; Cytoplasm; Mitochondrion
General function: Involved in metabolic process
Specific function: Catalyzes the removal of elemental sulfur from cysteine to produce alanine. It supplies the inorganic sulfur for iron-sulfur (Fe-S) clusters. May be involved in the biosynthesis of molybdenum cofactor.
Domains: Aminotran_5 (PF00266)

## Reactions
L-Cysteine + acceptor = L-Alanine + S-sulfanyl-acceptor (experimental data)
[Enzyme]-cysteine + L-Cysteine = [Enzyme]-S-sulfanylcysteine + L-Alanine (experimental data; R07460)

## Associated metabolites
Fe2+; Pyridoxal 5'-phosphate; L-Alanine (PMID 17469805, 17660944); L-Cysteine (PMID 17469805, 15985427, 15828873, 16877383, 16603772)

## Pathways
Sulfur relay system (map04122); Thiamine metabolism (map00730)

## Gene Ontology
Biological process: sulfur amino acid metabolic process; water-soluble vitamin metabolic process; molybdopterin cofactor biosynthetic process; protein complex assembly; cysteine metabolic process; iron incorporation into metallo-sulfur cluster; Mo-molybdopterin cofactor biosynthetic process
Cellular component: nucleus; mitochondrial matrix; cytosol
Function: cysteine desulfurase activity; sulfurtransferase activity; transferase activity, transferring sulfur-containing groups; pyridoxal phosphate binding; cofactor binding; transferase activity; binding; catalytic activity
Molecular function: pyridoxal phosphate binding; protein homodimerization activity; cysteine desulfurase activity
Process: metabolic process; cellular metabolic process; cellular amino acid and derivative metabolic process; cellular amino acid metabolic process; sulfur amino acid metabolic process; cysteine metabolic process

## References
PMID 14702039, PMID 15489334, PMID 11780052, PMID 11124703, PMID 18650437, PMID 9885568, PMID 11060020, PMID 19454487